MIBiG BGC0002245: terpestacin, preterpestacin 3, preterpestacin 2, preterpestacin 1

Organism: Bipolaris maydis C5 (NCBI taxon 701091)
Biosynthetic class: terpene
Locus: KB445573.1, positions 1492430-1503522. Evidence linking the locus to the compound: Heterologous expression
Annotation: completeness unknown, quality questionable.

Compounds
- terpestacin: SMILES C/C/1=C/CC/C(=C\C[C@]2([C@H](C/C=C(\[C@H](CC1)O)/C)C(=C(C2=O)O)[C@H](C)CO)C)/C; database ids npatlas:NPA017440
- preterpestacin 3: SMILES C[C@H](CO)C1[C@@H](O)[C@@H](O)[C@@]2(C)C/C=C(C)/CC/C=C(C)/CC[C@H](O)/C(C)=C/CC21
- preterpestacin 2: SMILES C[C@H](CO)C1CC[C@@]2(C)C/C=C(C)/CC/C=C(C)/CC[C@H](O)/C(C)=C/CC21
- preterpestacin 1: SMILES CC(C)[C@@H]1CC[C@@]2(C)C/C=C(C)/CC/C=C(C)/CC[C@H](O)/C(C)=C/CC21

Genes, in cluster order
- COCHEDRAFT_1223366 (EMD93703.1): hypothetical protein. predicted role: biosynthetic, additional; domains p450
- COCHEDRAFT_1171743 (EMD93704.1): hypothetical protein. predicted role: biosynthetic, additional
- COCHEDRAFT_1171747 (EMD93705.1): hypothetical protein. predicted role: biosynthetic, additional
- COCHEDRAFT_1212392 (EMD93706.1): hypothetical protein. predicted role: biosynthetic, additional; domains p450

References: PMID 29417814, doi:10.1021/acs.joc.7b03220